Pathway figure: Podocyte insulin signaling
Paper: Insulin: Trigger and Target of Renal Functions. Ana F. Pina, et al. Front Cell Dev Biol. 2020;8:519. PMC7403206, F3
Possible Homo sapiens genes, matched automatically to the figure's text: INSR, GRB2, RS1, VAMP2

Caption: Podocyte insulin signaling. Podocytes are the first cells to interact with insulin at the nephron and express several proteins of the canonical insulin signaling pathway. However, here the podocyte-specific protein nephrin is known to have a role in the trafficking of glucose transporters (GLUT1 or GLUT4) to podocyte membrane and consequently promote glucose uptake. The trafficking seems to involve Vamp2 and actin remodeling. On the other branch of insulin signaling, an effect in the large-conductance Ca2+-activated K+ channels (BKCa) is also important for maintenance of podocyte integrity and proper glomerular filtration. GRB2, growth factor receptor-bound protein 2; GSV, GLUT storage vesicle; VAMP2, Vesicle-associated membrane protein 2.
